Ganglioside GM4 (d18:1(4E))

SwissLipids class SLM:000489921.
Abbreviation: GM4(d18:1(4E))
Synonyms: alpha-N-acetylneuraminosyl-(2->3)-beta-D-galactosyl-(1<->1')-ceramide | alpha-N-acetylneuraminosyl-(2->3)-beta-D-galactosyl-(1<->1')-N-acyl-sphing-4-enine | Ganglioside GM4 (d18:1(4E))
Parent class: Ganglioside GM4
Formula: C36H62N2O16R
SMILES: CCCCCCCCCCCCC\C=C\[C@@H](O)[C@H](CO[C@@H]1O[C@H](CO)[C@H](O)[C@H](O[C@@]2(C[C@H](O)[C@@H](NC(C)=O)[C@@H](O2)[C@H](O)[C@H](O)CO)C([O-])=O)[C@H]1O)NC([*])=O
ChEBI: CHEBI:78482
Lipid structures in the class: 85
PMIDs: 11980897, 16934889